Synthetic biology toolbox for the genomic constructions, pathways, or organisms with custom‐designed properties describing CRISPR (a), CRISPR technological advancements (b), and their characteristic strengths (pros+) and inadequacies (cons‐)
Exploring the Critical Environmental Optima and Biotechnological Prospects of Fungal Fruiting Bodies. Amechi S. Nwankwegu, et al. Microb Biotechnol. 2025 Aug;18(8). PMC12351640, F4

Synthetic biology toolbox for the genomic constructions, pathways, or organisms with custom‐designed properties describing CRISPR (a), CRISPR technological advancements (b), and their characteristic strengths (pros+) and inadequacies (cons‐). Directions of horizontal arrows represent technological advances, chronologically clarified by the corresponding years of discovery. Equal double half arrows interpret simultaneous CRISPR applications and relative technological equality; Unequal double arrows denote improved efficiency/decreased limitations following technological advancements
